ELOF1 (elongation factor 1 homolog (S. cerevisiae))
Signalling relations curated in SPIKE. Organism: Homo sapiens.

Interacts with: C5orf22 (Y2H) [PMID 17145710]; ATP5F1C (IP) [PMID 16169070]